Pathway figure: Pathway for synthesis of native and foreign lipids in E
Paper: Lipid-Protein Interactions Drive Membrane Protein Topogenesis in  Accordance with the Positive Inside  Rule. Mikhail Bogdanov, et al. J Biol Chem. 2009 Apr 10;284(15):9637-9641. PMC2665083, F1

Caption: Pathway for synthesis of native and foreign lipids in E. coli. The following enzymes are indicated with their respective genes (from E. coli () unless indicated otherwise): 1, CDP-diacylglycerol synthase; 2, phosphatidylserine synthase; 3, phosphatidylserine decarboxylase; 4, PGP synthase; 5, PGP phosphatase; 6, CL synthase; 7, PG, pre-MDO (membrane-derived oligosaccharide) sn-glycerol-1-P transferase; 8, diacylglycerol kinase; 9, MGlcDAG synthase (Acholeplasma laidlawii) (); 10, DGlcDAG synthase (A. laidlawii) (); 11, PC synthase (Legionella pneumophila) (). The X in phosphatidic acid is an OH and is in the position that changes depending on the downstream pathway. The lipids in black (∼5% of total phospholipids) and red are native to E. coli. The lipids in green are foreign lipids introduced into E. coli carrying the indicated genes.
